Citrate cycle (TCA cycle) in Corynebacterium striatum
Subsystem of iCstr1116FB23 (BioModels MODEL2304270004), a genome-scale metabolic model of Corynebacterium striatum. It holds 7 reactions and 9 genes.

reaction | equation | compartment | EC | gene rule | PMID
Fumarase | Fumarate + H2O <=> L-Malate | default | 4.2.1.2 | I6I73_03025 | -
Malate dehydrogenase | L-Malate + NAD+ <=> H+ + NADH + Oxaloacetate | default | 1.1.1.299, 1.1.1.37 | I6I73_08205 or I6I73_10645 | -
Citrate synthase | Acetyl-CoA + H2O + Oxaloacetate => Citrate + CoA + H+ | default | 2.3.3.1, 2.3.3.16, 2.3.3.3 | I6I73_03830 | -
Phosphoenolpyruvate carboxykinase (GTP) | GTP + Oxaloacetate => CO2 + GDP + Phosphoenolpyruvate | default | 4.1.1.32 | I6I73_08905 | -
Pyruvate carboxylase | ATP + Bicarbonate + Pyruvate => ADP + H+ + Oxaloacetate + Phosphate | default | 6.4.1.1 | I6I73_04815 | -
Succinyl-CoA:acetate CoA transferase | Acetate + Succinyl-CoA <=> Acetyl-CoA + Succinate | default | 2.8.3.18 | I6I73_09850 | -
Succinyl-CoA synthetase (ADP-forming) | ATP + CoA + Succinate <=> ADP + Phosphate + Succinyl-CoA | default | 6.2.1.5 | I6I73_09850 or (I6I73_07785 and I6I73_07790) | -

Genes: I6I73_03830, I6I73_03025, I6I73_08205, I6I73_10645, I6I73_04815, I6I73_08905, I6I73_09850, I6I73_07785, I6I73_07790